Organism: Homo sapiens
Source: CORUM
Purification: nuclear magnetic resonance
Reference: PMID 22474372

Subunits (2):
- FOXO3 (forkhead box O3): Forkhead box protein O3
- CREBBP (CREB binding lysine acetyltransferase): CREB-binding protein

Complex: FOXO3-CBP complex
Functions: transcription coactivator activity
